ModelSEED biochemistry: reactions without an EC number (Primary Database) (part 104 of 108)

21104 reactions.

H2O + UDP-2,3-diacetamido-2,3-dideoxy-alpha-D-glucuronate <=> Acetate + UDP-3-acetamido-2-amino-2,3-dideoxy-alpha-D-glucuronate
  unnamed reaction, rxn59847; dG'0 -2.3 +/- 0.6 kcal/mol (eQuilibrator); MetaCyc RXN-22154
45 GDP-mannose + [alpha-D-Man-(1->6)]10-(Man9GlcNAc2-[protein] <=> 45 GDP + 45 H+ + [alpha-D-Man-(1->6)]60-(Man9GlcNAc2-[protein]
  unnamed reaction, rxn59848; MetaCyc RXN-22688; not balanced as written (MI:C:-246/H:-411/O:-205/R:1)
Donor-H2 + alpha-3',4'-anhydrovinblastine radical <=> Acceptor + alpha-3',4'-anhydrovinblastine
  unnamed reaction, rxn59849; MetaCyc RXN-20001; not balanced as written (CPDFORMERROR)
ATP + 2,3-Ene acid <=> PPi + a (2E)-unsaturated fatty acyl-adenylate
  unnamed reaction, rxn59850; MetaCyc RXN-23243
H2O + L-1-PHOSPHATIDYL-SERINE <=> Fatty-Acids + a 1-acyl-sn-glycero-3-phospho-L-serine
  unnamed reaction, rxn59851; MetaCyc RXN-20543
H2O + peptidoglycan DAP-DAP crosslink <=> CPD-17931 + a peptidoglycan internal segment with (L-alanyl-gamma-D-glutamyl-meso-2,6-diaminopimelate) tripeptide
  unnamed reaction, rxn59852; MetaCyc RXN0-5407
H+ + hydrolyzed erythromycin A => H2O + Abomacetin
  unnamed reaction, rxn59853; MetaCyc RXN-21071
S-Adenosyl-L-methionine + Oleate => S-Adenosyl-homocysteine + H+ + 10-methylideneoctadecanoate
  unnamed reaction, rxn59854; MetaCyc RXN-21608
UDP-GalNAc + alpha-L-Rha-(1->4)-alpha-D-Glc-(1->4)-beta-D-Gal-(1->3)-GalNAc-PP-Und <=> UDP + H+ + beta-D-GalNAc-(1->3)-alpha-L-Rha-(1->4)-alpha-D-Glc-(1->4)-beta-D-Gal-(1->3)-GalNAc-PP-Und
  unnamed reaction, rxn59855; dG'0 -2.1 +/- 0.5 kcal/mol (eQuilibrator); MetaCyc RXN-22132
H2O + 2-alpha-D-Glucosyl-D-glucose => D-Glucose + beta-D-Glucose
  unnamed reaction, rxn59856; dG'0 -3.2 +/- 0.4 kcal/mol (eQuilibrator); MetaCyc RXN-22644
NADP + (16R,19Z)-isositsirikine <=> NADPH + H+ + Geissoschizine
  unnamed reaction, rxn59857; MetaCyc RXN-19982
AMP + 2 H+ + Sulfite + an oxidized AprM electron-transfer protein <=> APS + a reduced AprM electron-transfer protein
  unnamed reaction, rxn59858; MetaCyc RXN-23218; not balanced as written (CPDFORMERROR)
L-Inositol + a CDP-1-acyl-2-arachidonoyl-glycerol <=> CMP + H+ + a 1-acyl-2-(5Z,8Z,11Z,14Z-eicosatetraenoyl)-sn-glycero-3-phospho-(1D-myo-inositol)
  unnamed reaction, rxn59859; MetaCyc RXN-20525
H2O => (1,6)-beta-galactobiose
  unnamed reaction, rxn59860; MetaCyc RXN-21048; not balanced as written (MI:C:12/H:20/O:10)
H2O + DNA-With-GO <=> 2 H+ + 8-Oxoguanine + 5-Phospho-terminated-DNAs + 4-keto-2-pentenal + 3-Prime-Phosphate-Terminated-DNAs
  unnamed reaction, rxn59861; MetaCyc RXN-18435
NADPH + O2 + roxarsone (III) => H2O + NADP + roxarsone (V)
  unnamed reaction, rxn59862; MetaCyc RXN1G01-63
Adenine + Inosine <=> Adenosine + HYXN
  unnamed reaction, rxn59863; dG'0 -1.3 +/- 0.4 kcal/mol (eQuilibrator); MetaCyc RXN-22628
(2S)-3-[(2S)-3,5-dioxo-4-[(2E,4R,6R,8E,10E,12E)-4,6,12-trimethyltetradeca-2,8,10,12-tetraenoyl]pyrrolidin-2-yl]-2-hydroxy-2-methylpropanoate => sch210972
  unnamed reaction, rxn59864; MetaCyc RXN-16962
ATP + CoA + Very-long-chain-fatty-acids <=> PPi + AMP + Very-long-Chain-234-Saturated-acyl-CoAs
  unnamed reaction, rxn59865; MetaCyc RXN-19961
H2O + D-Erythritol 4-phosphate => Phosphate + Phycite
  unnamed reaction, rxn59866; dG'0 -3.5 +/- 1.5 kcal/mol (dGPredictor); MetaCyc RXN-23189
2 O2 + 2-Oxoglutarate + L-Ascorbate + Fumitremorgin B <=> H2O + CO2 + Succinate + Verruculogen
  unnamed reaction, rxn59867; MetaCyc RXN-14407; not balanced as written (MI:C:-6/H:-5/O:-6|CI:1)
Acetyl-CoA + a mannosylerythritol lipid B <=> CoA + a mannosylerythritol lipid A
  unnamed reaction, rxn59868; MetaCyc RXN-23186
Arsenate + L-Cysteine-Desulfurases <=> H2O + thiarsahydroxy-[arsenate reductase]
  unnamed reaction, rxn59869; MetaCyc RXN-21024
2 O2 + 2 H+ + 2 Cl- + 2 FADH2 + PCP-pyrrole-2-carboxylate <=> 4 H2O + 2 FAD + (4,5-dichloro-1H-pyrrole-2-carbonyl)-[peptidyl-carrier protein]
  unnamed reaction, rxn59870; MetaCyc RXN-22088
NADP + pre-leporin C <=> NADPH + 2 H+ + 4-hydroxy-3-[(2R,6E,8E)-2-methyldeca-6,8-dienoyl]-5-phenyl-1H-pyridin-2-one
  unnamed reaction, rxn59871; MetaCyc RXN-23169
Porphobilinogen + a [hydroxymethylbilane synthase] ES3 intermediate <=> NH3 + a [hydroxymethylbilane synthase] ES4 intermediate
  unnamed reaction, rxn59872; MetaCyc RXN-21524
UDP-D-galactopyranose + alpha-L-FucNAc-(1->3)-alpha-D-GlcNAc-PP-Und <=> UDP + H+ + beta-D-Gal-(1->3)-alpha-L-FucNAc-(1->3)-alpha-D-GlcNAc-PP-undecaprenol
  unnamed reaction, rxn59873; dG'0 -1.5 +/- 0.5 kcal/mol (eQuilibrator); MetaCyc RXN-22071
S-Adenosyl-L-methionine + DMAIII <=> L-Methionine + H+ + 5'-deoxy-5'-dimethylarsinoyl-adenosine
  unnamed reaction, rxn59874; MetaCyc RXN-22584
2-Deoxystreptamine + UDP-D-galactopyranose <=> UDP + H+ + galacamine
  unnamed reaction, rxn59875; dG'0 -1.4 +/- 0.5 kcal/mol (eQuilibrator); MetaCyc RXN-23147
S-Adenosyl-L-methionine + protoansatrienin <=> S-Adenosyl-homocysteine + H+ + 3-O-methylprotoansatrienin
  unnamed reaction, rxn59876; MetaCyc RXN-20425
7beta-hydroxy-3-oxochol-4-enate => H2O + 3-oxochola-4,6-dien-24-oate
  unnamed reaction, rxn59877; MetaCyc RXN-17419
Acetyl-CoA + Digitoxin <=> CoA + alpha-acetyldigitoxin
  unnamed reaction, rxn59878; dG'0 1.7 +/- 0.6 kcal/mol (eQuilibrator); MetaCyc RXN-20970
O2 + 2 DMAIII <=> 2 H+ + 2 Cacodylate
  unnamed reaction, rxn59879; dG'0 -4.0 +/- 2.1 kcal/mol (dGPredictor); MetaCyc 2.1.1.138-RXN
5-(3'-Carboxy-3'-oxopropyl)-4,6-dihydroxypicolinate + Acceptor <=> 5-(3'-Carboxy-3'-oxopropenyl)-4,6-dihydroxypicolinate + Donor-H2
  unnamed reaction, rxn59880; MetaCyc RXN-22056; not balanced as written (CPDFORMERROR)
PLP-D-cycloserine isoxazolidinone => PLP-D-cycloserine aldimine
  unnamed reaction, rxn59881; MetaCyc RXN-22547
14-methylpentadecanoate + SEP-384 <=> H2O + Septacidin
  unnamed reaction, rxn59882; dG'0 3.0 +/- 0.6 kcal/mol (eQuilibrator); MetaCyc RXN-23131
H2O + DNA-containing-abasic-Sites <=> H+ + 3-Hydroxy-Terminated-DNAs + a 5'-deoxyribose-5-phosphate-[DNA]
  unnamed reaction, rxn59883; MetaCyc RXN-20410
H2O + amicoumacin A => NH3 + amicoumacin B
  unnamed reaction, rxn59884; dG'0 -4.2 +/- 0.6 kcal/mol (eQuilibrator); MetaCyc RXN-20944
O2 + Anandamide + Reduced flavin <=> H2O + H+ + Flavin + N-(14,15-epoxy-5Z,8Z,11Z-eicosatrienoyl)-ethanolamine
  unnamed reaction, rxn59885; MetaCyc RXN66-664
S-Adenosyl-L-methionine + Spinosyn A <=> S-Adenosyl-homocysteine + H+ + Spinosyn D
  unnamed reaction, rxn59886; MetaCyc RXN-23102
O2 + 2 H+ + 2 FERROCYTOCHROME-B5 + a very-long-chain phytoceramide <=> H2O + 2 FERRICYTOCHROME-B5 + a very-long-chain (2'R)-2'-hydroxy-phytoceramide
  unnamed reaction, rxn59887; MetaCyc RXN-20394
H2O + NAD-P-OR-NOP + (1R,3R)-chrysanthemal <=> 2 H+ + Chrysanthemic acid + NADH-P-OR-NOP
  unnamed reaction, rxn59888; MetaCyc RXN-20923
NADP + Tomatidine <=> NADPH + H+ + tomatid-3-one
  unnamed reaction, rxn59889; dG'0 2.2 +/- 0.4 kcal/mol (eQuilibrator); MetaCyc RXN18C3-8
O2 + 2 H+ + beta-Zeacarotene + 2 Reduced-ferredoxins <=> H2O + 7',8'-dihydro-beta,psi-carotene-3-ol + 2 Oxidized-ferredoxins
  unnamed reaction, rxn59890; MetaCyc RXN-8039
3-alpha-OH DHP + NAD-P-OR-NOP <=> H+ + 5alpha-Pregnane-3,20-dione + NADH-P-OR-NOP
  unnamed reaction, rxn59891; MetaCyc RXN66-567
core oligosaccharide-lipid A (E. coli K-12 core type) (no GlcNAc) + enterobacterial common antigen <=> H+ + Bactoprenyl diphosphate + (enterobacterial common antigen)x4 core oligosaccharide lipid A
  unnamed reaction, rxn59892; MetaCyc RXN-22510
L-Lysine + D-Fructose <=> H2O + N6-(D-glucosyl)-L-lysine
  unnamed reaction, rxn59893; MetaCyc RXN-20900
Acetyl-CoA + sucrose-3-lauroyl-4-isovalerate <=> CoA + sucrose 3-lauroyl-4-isovaleroyl-3'-acetate
  sucrose 3-lauroyl-4-isovaleroyl-3'-acetyltransferase, rxn59894; dG'0 1.7 +/- 0.6 kcal/mol (eQuilibrator); MetaCyc RXN18C3-47
NADH + H+ + Putrescine + 4-Aminobutanal <=> H2O + NAD + Homospermidine
  unnamed reaction, rxn59895; MetaCyc RXN-21434
NADP + 5alpha-Androstane-3,11,17-trione <=> NADPH + H+ + Adrenosterone
  unnamed reaction, rxn59896; MetaCyc RXN-22005
H2O + H+ + Aprocarb => CO2 + Methanamine + 2-isopropoxyphenol
  unnamed reaction, rxn59897; MetaCyc RXN-22493
O2 + Benzoate + Reduced flavin <=> H2O + H+ + SALC + Flavin
  unnamed reaction, rxn59898; MetaCyc RXN-11271
(4Z,7Z,10Z,13Z,15E,17S,19Z)-17-hydroperoxydocosa-4,7,10,13,15,19-hexaenoate => H2O + (16S,17S)-epoxy-protectin
  unnamed reaction, rxn59899; MetaCyc RXN-23005
Triglyceride + N-(30-hydroxytriacontanoyl)-phytosphingosine <=> Diacylglycerides + ceramide E(C30:0)OP(C18:0)
  unnamed reaction, rxn59900; MetaCyc RXN-20361; not balanced as written (MI:C:15/H:30/O:-2)
ATP + L-Glutamate + a [tubulin]-(alpha-glutamyl-gamma-L-glutamyl)-L-glutamate <=> ADP + Phosphate + H+ + a  [tubulin]-(gamma-(poly-alpha-L-glutamyl)-L-glutamyl)-L-glutamate
  unnamed reaction, rxn59901; MetaCyc RXN-20882; not balanced as written (MI:R:1|CI:1)
2-Methylbutyryl-CoA + sucrose mono-4-isovalerate <=> CoA + sucrose-3-(2-methylbutyryl)-4-isovalerate
  sucrose-4-isovalerate-3-(2-methylbutanoyl)transferase, rxn59902; dG'0 0.2 +/- 0.6 kcal/mol (eQuilibrator); MetaCyc RXN18C3-31
H2O + 15(S)-HETE => 2 GSH + 15(S)-HPETE
  unnamed reaction, rxn59903; MetaCyc RXN66-490; not balanced as written (MI:C:-20/H:-30/N:-6/O:-12/S:-2|CI:2)
tomatid-5-en-3-one <=> tomatid-4-en-3-one
  unnamed reaction, rxn59904; dG'0 0.0 +/- 0.0 kcal/mol (eQuilibrator); MetaCyc RXN-21390
(S)-20-Hydroxypregn-4-en-3-one + NAD-P-OR-NOP <=> H+ + Progesterone + NADH-P-OR-NOP
  unnamed reaction, rxn59905; MetaCyc RXN-21985
H2O + a cobamide <=> H+ + a cobinamide phosphate + a cobamide lower ligand ribotide
  unnamed reaction, rxn59906; MetaCyc RXN-22473; not balanced as written (CPDFORMERROR)
O2 + a [protein] C-terminal L-alaninyl-L-cysteine <=> Formate + H+ + a [protein] C-terminal L-alaninyl-(2S)-2-amino-2-sulfanylacetate
  unnamed reaction, rxn59907; MetaCyc RXN-22983
NADP + (3R)-3-hydroxytetratriacontanoyl-CoA <=> NADPH + H+ + 3-oxotetratriacontanoyl-CoA
  unnamed reaction, rxn59908; dG'0 6.3 +/- 0.3 kcal/mol (eQuilibrator); MetaCyc RXN-20345
UDP-glucose + (R)-2-hydroxy-3-methybutanenitrile <=> UDP + H+ + epiheterodendrin
  unnamed reaction, rxn59909; dG'0 -2.0 +/- 0.6 kcal/mol (eQuilibrator); MetaCyc RXN-20857
O2 + H+ + NADH-P-OR-NOP + alpha-cembratriene-ol <=> H2O + 2,7,11-Cembratrien-4,6-diol + NAD-P-OR-NOP
  unnamed reaction, rxn59910; MetaCyc RXN18C3-22
H2O + H+ + Dosanex => CO2 + (CH3)2NH + 3-chloro-4-methoxyaniline
  unnamed reaction, rxn59911; MetaCyc RXN-21370
UDP-glucose + alpha-D-Gal-(1->6)-alpha-D-Gal-(1->4)-alpha-D-GalNAc-(1->3)-alpha-D-GalNAc-diphospho-ditrans,octacis-undecaprenol <=> UDP + H+ + alpha-D-Gal-(1->6)-alpha-D-Gal-(1->4)-[beta-D-Glc-(1->3)]-alpha-D-GalNAc-(1->3)-alpha-D-GalNAc-diphospho-ditrans,octacis-undecaprenol
  unnamed reaction, rxn59912; dG'0 -1.4 +/- 0.6 kcal/mol (eQuilibrator); MetaCyc RXN-21969
H2O + 3'-sialyllactose => LACT + Neu5Ac
  unnamed reaction, rxn59914; MetaCyc RXN-22452
O2 + FADH2 + sulfoquinovose => H2O + FAD + Sulfite + 6-dehydro-D-glucose
  unnamed reaction, rxn59915; MetaCyc RXN-22961
Carbamoylphosphate + 9alpha-mitosane core => Phosphate + carbamoylated 9alpha-mitosane core
  unnamed reaction, rxn59916; MetaCyc RXN-20324
H2O + UDP-2-N-[(3R)-3-hydroxydodecanoyl]-3-O-[(3R)-3-hydroxydecanoyl]-alpha-D-glucosamine => 2 H+ + UMP + lipid X (P. putida)
  unnamed reaction, rxn59917; MetaCyc RXN-20786
UDP-glucose + gamma-tomatine <=> UDP + H+ + beta1-tomatine
  unnamed reaction, rxn59918; dG'0 -1.4 +/- 0.6 kcal/mol (eQuilibrator); MetaCyc RXN18C3-11
H2O + H+ + Isoproturon => CO2 + (CH3)2NH + 4-(propan-2-yl)aniline
  unnamed reaction, rxn59919; MetaCyc RXN-21352
UDP-N-acetylglucosamine + beta-D-Gal-(1->4)-beta-D-Glc-(1->3)-alpha-D-GalNAc-PP-Und <=> UDP + H+ + beta-D-Gal-(1->4)-[beta-D-GlcNAc-(1->2)]-beta-D-Glc-(1->3)-alpha-D-GalNAc-PP-Und
  unnamed reaction, rxn59920; MetaCyc RXN-21953
(S)-3-Hydroxybutyryl-CoA + dTDP-4-amino-4,6-dideoxy-D-glucose <=> CoA + H+ + dTDP-4-deoxy-4-[(S)-3-hydroxybutanoylamino]-alpha-D-quinovose
  unnamed reaction, rxn59921; MetaCyc RXN-22419
UDP-glucose + N-Demethylansamitocin P-3 <=> UDP + H+ + ansamitocinoside P3
  unnamed reaction, rxn59922; MetaCyc RXN-22940
S-Adenosyl-L-methionine + 3-demethylchaxamycin A <=> S-Adenosyl-homocysteine + H+ + chaxamycin A
  unnamed reaction, rxn59923; MetaCyc RXN-20283
H2O + 4-HDoHE => 2 GSH + (4S)-HpDHA
  unnamed reaction, rxn59924; MetaCyc RXN-23503; not balanced as written (MI:C:-20/H:-30/N:-6/O:-12/S:-2|CI:2)
H2O + 2-hydroxy-5-methyl-6-oxohexa-2,4-dienoate => Formate + H+ + (2Z)-2-hydroxyhexa-2,5-dienoate
  unnamed reaction, rxn59925; MetaCyc RXN-20763
H2O + ATP + mRNAs <=> PPi + a 5'-Ap4-capped-[RNA]
  unnamed reaction, rxn59926; MetaCyc RXN0-7397; not balanced as written (CPDFORMERROR)
Cholate + 3-oxo-delta4-cholyl-CoA <=> Choloyl-CoA + 7alpha,12alpha-Dihydroxy-3-oxochol-4-enoate
  unnamed reaction, rxn59927; dG'0 -0.0 +/- 0.0 kcal/mol (eQuilibrator); MetaCyc RXN-21335
GDP-mannose + beta-D-Man-(1->3)-alpha-D-GalNAc-diphospho-ditrans,octacis-undecaprenol <=> GDP + H+ + alpha-D-Man-(1->2)-beta-D-Man-(1->3)-alpha-D-GalNAc-PP-Und
  unnamed reaction, rxn59928; MetaCyc RXN-21937
H2O + 4-(N-(S-cysteinylglycylacetyl)amino) phenylarsonous acid <=> Glycine + 4-(N-(S-cysteinylacetyl)amino)phenylarsonous acid
  unnamed reaction, rxn59929; MetaCyc RXN-22400
S-Adenosyl-L-methionine + 18S-rRNA-N1-methylpseudouridine-1191 <=> H+ + 5-Methylthioadenosine + an N1-methyl-N3-aminocarboxypropyl-pseudouridine in 18S rRNA
  unnamed reaction, rxn59930; MetaCyc RXN-22911
O2 + 2 H+ + 2 Reduced-ferredoxins + (7R)-7-hydroxydeoxyspectinabilin <=> 2 H2O + 2 Oxidized-ferredoxins + spectinabilin
  unnamed reaction, rxn59931; MetaCyc RXN-20240
Acceptor + 13,14-dihydro-prostaglandin F3alpha <=> Donor-H2 + 15-dehydro-13,14-dihydro-prostaglandin F3alpha
  unnamed reaction, rxn59932; MetaCyc RXN-23485; not balanced as written (CPDFORMERROR)
2 Maltose <=> D-Glucose + Amylotriose
  unnamed reaction, rxn59933; MetaCyc RXN0-7347
UDP-D-galactopyranose + alpha-D-GlcNAc-(1->4)-alpha-L-Rha-(1->3)-alpha-D-GlcNAc-PP-undecaprenol <=> UDP + H+ + beta-D-Gal-(1->3)-alpha-D-GlcNAc-(1->4)-alpha-L-Rha-(1->3)-alpha-D-GlcNAc-PP-undecaprenol
  unnamed reaction, rxn59934; dG'0 -1.5 +/- 0.5 kcal/mol (eQuilibrator); MetaCyc RXN-21921
2 GSH + (3-amino-4-hydroxyphenyl)arsonous acid => 2 H2O + HAPA (III)-glutathione complex
  unnamed reaction, rxn59935; MetaCyc RXN-22362
Cholesterol + cis-octadec-9-enoyl-coa <=> CoA + Cholesteryl oleate
  unnamed reaction, rxn59936; dG'0 0.2 +/- 0.6 kcal/mol (eQuilibrator); MetaCyc RXN-20221
H2O + 9(S)-HPOD => 9(S),10(S),13(S)-TriHOME
  unnamed reaction, rxn59937; MetaCyc RXN-23465
NAD + 6-chloropyridine-2,3,5-triol <=> NADH + H+ + 3-chloro-6-hydroxypyridine-2,5-dione
  unnamed reaction, rxn59938; MetaCyc RXN-20728
Aminated-Amine-Donors + 3-(methylamino)-2-oxopropanoate <=> 3-Methylamino-L-alanine + Deaminated-Amine-Donors
  unnamed reaction, rxn59939; MetaCyc RXN-21301; not balanced as written (CI:-1)
GDP-L-colitose + beta-D-Gal-(1->3)-beta-D-GlcNAc-(1->3)-alpha-D-Gal-(1->3)-alpha-D-GlcNAc-PP-undecaprenol <=> GDP + H+ + alpha-D-Col-(1->2)-beta-D-Gal-(1->3)-beta-D-GlcNAc-(1->3)-alpha-D-Gal-(1->3)-alpha-D-GlcNAc-PP-undecaprenol
  unnamed reaction, rxn59940; dG'0 -2.1 +/- 0.6 kcal/mol (eQuilibrator); MetaCyc RXN-21904
H2O2 + trimethylarsine => H2O + trimethylarsine oxide
  unnamed reaction, rxn59941; MetaCyc RXN-22327
UDP-glucose + a monoglucosylcaldarchaetidylinositol <=> UDP + H+ + a diglucosylcaldarchaetidylinositol
  unnamed reaction, rxn59942; MetaCyc RXN-22876
L-Glutamate + GTP + oxidized coenzyme F420-4 <=> Phosphate + GDP + H+ + oxidized coenzyme F420-5
  unnamed reaction, rxn59943; MetaCyc RXN-20712
2-Oxoglutarate + D-Lysine <=> L-Glutamate + (R)-2-amino-6-oxohexanoate
  unnamed reaction, rxn59944; MetaCyc RXN-21283
GDP-beta-L-fucose + alpha-D-Gal-(1->3)-beta-D-Gal-(1->3)-alpha-D-GalNAc-(1->3)-alpha-D-GlcNAc-PP-undecaprenol <=> GDP + H+ + alpha-L-Fuc-(1->2)-[alpha-D-Gal-(1->3)]-beta-D-Gal-(1->3)-alpha-D-GalNAc-(1->3)-alpha-D-GlcNAc-PP-Und
  unnamed reaction, rxn59945; dG'0 -2.1 +/- 0.6 kcal/mol (eQuilibrator); MetaCyc RXN-21889
2 (3S,4R)-tetrahydrodaidzein => H2O + Equol + (S)-4',7-dihydroxyisoflavanone
  tetrahydrodaidzein dehydratase, rxn59946; dG'0 -11.2 +/- 0.5 kcal/mol (eQuilibrator); MetaCyc RXN-13102
GDP-6-deoxy-D-manno-heptose + beta-D-Fucf-(1->3)-beta-6DManHep-(1->3)-alpha-D-GlcNAc-PP-undecaprenol <=> GDP + H+ + beta-6DManHep-(1->3)-beta-D-Fucf-(1->3)-beta-6DManHep-(1->3)-alpha-D-GlcNAc-PP-undecaprenol
  unnamed reaction, rxn59947; dG'0 -2.1 +/- 0.6 kcal/mol (eQuilibrator); MetaCyc RXN-22307
O2 + Reduced flavin + (22S)-22-hydroxycholestanol <=> H2O + H+ + Flavin + 6-deoxo-28-norteasterone
  unnamed reaction, rxn59948; MetaCyc RXN-22860
L-Cysteine + 15(S)-HPETE => H2O + eoxin E4
  unnamed reaction, rxn59949; MetaCyc RXN-23427
peroxiredoxin-(S-hydroxycysteine) + Donor-H2 <=> H2O + Acceptor + L-Cysteine-Desulfurases
  unnamed reaction, rxn59950; MetaCyc RXN-20695; not balanced as written (CPDFORMERROR)
UDP-glucose + MMFT-3 <=> UDP + H+ + MMFT-4
  unnamed reaction, rxn59951; dG'0 -1.4 +/- 0.6 kcal/mol (eQuilibrator); MetaCyc RXN-21255
UDP-D-galactopyranose + alpha-D-Gal-(1->3)-alpha-D-GlcNAc-diphospho-ditrans,octacis-undecaprenol <=> UDP + H+ + beta-D-Gal-(1->3)-alpha-D-Gal-(1->3)-alpha-D-GlcNAc-diphospho-ditrans,octacis-undecaprenol
  unnamed reaction, rxn59952; dG'0 -1.5 +/- 0.5 kcal/mol (eQuilibrator); MetaCyc RXN-21872
UDP-N-acetylglucosamine + a [protein with EGF-like domain]-3-O-alpha-L-fucosy-(L-serine/L-threonine) <=> UDP + H+ + a [protein with EGF-like domain]-3-O-[N-acteyl-beta-D-glucosaminyl-(1->3)-alpha-L-fucosyl]-(L-serine/L-threonine)
  unnamed reaction, rxn59953; MetaCyc 2.4.1.222-RXN
H2O + acetylated homogalacturonan <=> Acetate + H+ + PECTATE
  pectin acetylesterase, rxn59954; MetaCyc RXN-20146; not balanced as written (MI:C:-2/H:-2/O:-1)
D-Fructose + Ubiquinones <=> 5-Dehydro-D-fructose + Ubiquinols
  unnamed reaction, rxn59955; MetaCyc FRUCTOSE-5-DEHYDROGENASE-RXN
Ampicillin + iodinated Bolton-Hunter reagent <=> H+ + bolton and Hunter derivative of ampicillin + N-hydroxysuccinimide
  unnamed reaction, rxn59956; MetaCyc RXN-20672
CDPparatose + D-Mannosyl-L-rhamnosyl-D-galactose-1-diphospholipid <=> H+ + CDP + alpha-D-Par-(1->3)-alpha-D-Man-(1->4)-alpha-L-Rha-(1->3)-alpha-D-Gal-PP-Und
  unnamed reaction, rxn59957; MetaCyc RXN-21854
Acceptor + 4-O-alpha-D-glucopyranosyl-D-glucitol <=> Donor-H2 + 3'-keto-maltitol
  unnamed reaction, rxn59958; MetaCyc RXN-22806; not balanced as written (CPDFORMERROR)
NAD-P-OR-NOP + 4beta-carboxy-4alpha-methyl-5alpha-cholesta-8-en-3beta-ol <=> CO2 + 4alpha-methyl-5alpha-cholesta-8-en-3-one + NADH-P-OR-NOP
  unnamed reaction, rxn59959; MetaCyc RXN-20125
NAD + 7 H+ + 2 Benzoyl-CoA + Menaquinones + 8 Reduced-ferredoxins <=> NADH + 2 Cyclohexa-1,5-dienecarbonyl-CoA + Menaquinols + 8 Oxidized-ferredoxins
  unnamed reaction, rxn59960; MetaCyc RXN-23386
H+ + a [protein]-oxyoxazolidine intermediate <=> a [protein]-ester intermediate
  unnamed reaction, rxn59961; MetaCyc RXN-20656
H2O + lincomycin-S-cysteine conjugate <=> L-Serine + S-demethyllincomycin
  unnamed reaction, rxn59962; dG'0 6.6 +/- 0.7 kcal/mol (eQuilibrator); MetaCyc RXN-21215
L-1-phosphatidyl-inositols + a very-long-chain (2'R)-2'-hydroxy-phytoceramide <=> 1,2-Diacyl-sn-glycerol + IPC
  inositol phosphoceramide synthase, rxn59963; MetaCyc RXN3O-581
H2O + P. gingivalis Kdo2-lipid A (penta-acylated, bis-phosphorylated) <=> Phosphate + P. gingivalis Kdo2-lipid A (penta-acylated, 4'-dephosphorylated)
  unnamed reaction, rxn59964; dG'0 -2.1 +/- 0.4 kcal/mol (eQuilibrator); MetaCyc RXN-22253
H2O + a 2-[(3S,4R,5R)-3,4,5,6-tetrahydroxy-2-oxohexylidene]amine <=> D-glucosone + Primary-Amines
  unnamed reaction, rxn59965; MetaCyc RXN-22785
NAD-P-OR-NOP + 3beta-hydroxy-4alpha-methyl-5alpha-cholest-7-ene-4beta-carboxylate <=> CO2 + 4alpha-Methyl-5alpha-cholest-7-en-3-one + NADH-P-OR-NOP
  unnamed reaction, rxn59966; MetaCyc RXN-20100
H2O + H+ + methyl isocyanate => CO2 + Methanamine
  unnamed reaction, rxn59967; MetaCyc RXN-23354
2 O2 + prepatellamide A containing thiazoline residues => 2 H2O2 + prepatellamide A containing thiazole residues
  unnamed reaction, rxn59968; MetaCyc RXN-21192
H2O + (2S)-2-amino-3-[(3Z)-indol-3-ylidene]propanoate <=> (3R)-3-hydroxy-L-tryptophan
  unnamed reaction, rxn59969; MetaCyc RXN-21814
O2 + Reduced flavin + 3,5-dimethylorsellinate <=> H2O + H+ + Flavin + 4,6-dihydroxy-2-(hydroxymethyl)-3,5-dimethylbenzoate
  unnamed reaction, rxn59970; MetaCyc RXN-16073
proatranorin VI => H2O + proatranorin III
  unnamed reaction, rxn59971; MetaCyc RXN-22765
NH3 + a 4-phosphooxy-L-aspartyl-[tRNAAsn] <=> Phosphate + H+ + Charged-ASN-tRNAs
  unnamed reaction, rxn59972; MetaCyc RXN-20081
O2 + 2 Traumatin => 2 H+ + 2 Traumatic acid
  unnamed reaction, rxn59973; MetaCyc RXN-23336
L-Alanine + H+ + 2-amino-4-carboxypyrimidine + Acceptor <=> CO2 + Lathyrine + Donor-H2
  unnamed reaction, rxn59974; MetaCyc RXN-48; not balanced as written (CPDFORMERROR)
1-amino-2-phosphorylethylphosphonate => Phosphate + 1-aminoethenylphosphonate
  unnamed reaction, rxn59975; MetaCyc RXN-21172
ATP + Isovaleric acid <=> ADP + 3-methylbutanoyl phosphate
  unnamed reaction, rxn59976; dG'0 5.7 +/- 0.4 kcal/mol (eQuilibrator); MetaCyc RXN-21790
phospho-alpha-Kdo-lipid A (Vibrio cholerae serogroup O1 El Tor) + a glycyl-[AlmF glycyl-carrier protein] <=> glycine-modified Kdo-lipid A (Vibrio cholerae serogroup O1 El Tor) + an [AlmF glycyl-carrier protein]
  unnamed reaction, rxn59977; MetaCyc RXN2G6Z-23
2 4,6-pyr-alpha-D-Gal-(1->4)-beta-D-GlcA-(1->3)-2-O-Ac-alpha-D-Gal-(1->3)-alpha-L-Fuc-(1->4)-3-O-Ac-alpha-L-Fuc-(1->3)-alpha-D-Glc-PP-Und <=> H+ + Bactoprenyl diphosphate + colanic acid (E. coli K-12) attached to lipid anchor
  unnamed reaction, rxn59978; MetaCyc RXN-22213; not balanced as written (MI:C:43/H:61/O:33/R:1|CI:-2)
O2 + Sarcosine + THF-GLU-N <=> H2O2 + Glycine
  unnamed reaction, rxn59979; MetaCyc RXN-22742; not balanced as written (MI:C:-20/H:-21/N:-7/O:-5/R:-1|CI:1)
L-Glutamate + myxochelin aldehyde intermediate <=> 2-Oxoglutarate + Myxochelin B
  unnamed reaction, rxn59980; dG'0 -0.2 +/- 0.5 kcal/mol (eQuilibrator); MetaCyc RXN-23315
O2 + 2-Oxoglutarate + Cytochrome-c-N-O-methyl-arginines <=> CO2 + Succinate + Formaldehyde + Protein-L-Arginines
  unnamed reaction, rxn59981; MetaCyc RXN-20592
H2O + Bleomycins <=> NH3 + Deamido-bleomycins
  unnamed reaction, rxn59982; MetaCyc 3.4.22.40-RXN
H+ + 4-Coumaroyl-CoA + feruloyl diketide <=> CoA + CO2 + Demethoxycurcumin
  unnamed reaction, rxn59983; MetaCyc RXN-21156
UDP-D-galactopyranose + alpha-D-GlcNAc-(1->2)-beta-D-Gal-(1->4)-[alpha-L-Fuc-(1->3)]-alpha-D-GlcNAc-(1->2)-[alpha-D,D-Hep-(1->3)]3-alpha-D-Glu-(1->3)-[alpha-D-Glu-(1->6)]3-alpha-D,D-Hep-(1->3)-beta-L-Fuc-(1->3)-alpha-D-GlcNAc-diphospho-ditrans,octacis-undecaprenol <=> UDP + H+ + beta-D-Gal-(1->4)-alpha-D-GlcNAc-(1->2)-beta-D-Gal-(1->4)-[alpha-L-Fuc-(1->3)]-alpha-D-GlcNAc-(1->2)-[alpha-D,D-Hep-(1->3)]3-alpha-D-Glu-(1->3)-[alpha-D-Glu-(1->6)]3-alpha-D,D-Hep-(1->3)-beta-L-Fuc-(1->3)-alpha-D-GlcNAc-diphospho-ditrans,octacis-undecaprenol
  unnamed reaction, rxn59984; dG'0 -1.5 +/- 0.5 kcal/mol (eQuilibrator); MetaCyc RXN2DNV-30
2 beta-D-ManNAc-(1->2)-alpha-L-Rha-(1->2)-alpha-L-Rha-(1->2)-alpha-D-Gal-(1->3)-alpha-D-GlcNAc-PP-Und <=> H+ + Bactoprenyl diphosphate + Escherichia coli serotype O:1B O antigen/Salmonella enterica serotype O:42 O antigen
  unnamed reaction, rxn59985; MetaCyc RXN-22194; not balanced as written (MI:C:34/H:55/N:2/O:23/R:1)
O2 + Kaurenic acid + Reduced flavin <=> H2O + H+ + Flavin + (14alpha)-13-hydroxykaur-16-en-18-oic-acid
  unnamed reaction, rxn59986; MetaCyc RXN-13510
beta-D-tagatopyranose <=> D-Tagatose
  unnamed reaction, rxn59987; dG'0 0.0 +/- 0.4 kcal/mol (eQuilibrator); MetaCyc RXN-22723
H2O + 3-ADON <=> Acetate + H+ + DON
  unnamed reaction, rxn59988; MetaCyc RXN-17047
H2O + CPD-15982 => Phosphate + Maltose
  unnamed reaction, rxn59989; dG'0 -3.3 +/- 1.5 kcal/mol (dGPredictor); MetaCyc RXN-14475
O2 + 2-hydroxy-2-(1H-indol-3-yl)acetonitrile => H2O2 + indole-3-carbonyl nitrile
  unnamed reaction, rxn59990; MetaCyc RXN-20042
3-phosphoadenylylsulfate + a D-glutamyl-gamma-D-alanyl-L-2,3-diaminopropanoyl-[SulM L-2,3-diaminopropanoate-carrier protein domain] <=> Adenosine 3-5-bisphosphate + 2 H+ + a D-glutamyl-gamma-D-alanyl-N-sulfo-L-2,3-diaminopropanoyl-[SulM L-2,3-diaminopropanoate-carrier protein domain]
  unnamed reaction, rxn59991; MetaCyc RXN-23279
Donor-H2 + (12S)-hydroperoxyandamide <=> H2O + Acceptor + (12S)-hydroxyandamide
  unnamed reaction, rxn59992; MetaCyc RXN-20573; not balanced as written (CPDFORMERROR)
a (3S)-3-hydroxy-2-methylacyl-CoA <=> H2O + a (2E)-2-methyl-2-enoyl-CoA
  unnamed reaction, rxn59993; MetaCyc RXN-21755
UDP-D-galactopyranose + alpha-D,D-Hep-(1->2)-alpha-L,D-Hep-(1->3)-alpha-L,D-Hep-(1->5)-tetra-acylated lipid A (H. pylori) <=> UDP + H+ + beta-D-Gal-(1->7)-alpha-D,D-Hep-(1->2)-alpha-L,D-Hep-(1->3)-alpha-L,D-Hep-(1->5)-tetra-acylated lipid A (H. pylori)
  unnamed reaction, rxn59994; dG'0 -3.0 +/- 0.5 kcal/mol (eQuilibrator); MetaCyc RXN2DNV-16
2 beta-D-GlcA-(1->4)-alpha-D-Gal-(1->6)-alpha-D-Man-(1->2)-alpha-D-Man-(1->3)-alpha-D-GalNAc-PP-Und <=> H+ + Bactoprenyl diphosphate + Shigella boydii serotype 6 O antigen
  unnamed reaction, rxn59995; MetaCyc RXN-22171; not balanced as written (MI:C:32/H:49/N:1/O:26/R:1|CI:-1)
ATP + Deamido-NAD <=> ADP + H+ + nicotinate-adenine dinucleotide 3'-phosphate
  unnamed reaction, rxn59996; dG'0 -2.6 +/- 0.4 kcal/mol (eQuilibrator); MetaCyc RXN-22704
Fe+3 + triglucosyl-enterobactin <=> 6 H+ + iron(III)-[triglucosyl-enterobactin] complex
  unnamed reaction, rxn59997; MetaCyc RXN-20015
O2 + carminate => H2O2 + 3'-dehydrocarminate
  unnamed reaction, rxn59998; MetaCyc RXN-23263
H2O + N-acyl-sn-glycero-3-phosphoethanolamine <=> H+ + Glycerol-3-phosphate + N-Acylethanolamines
  unnamed reaction, rxn59999; MetaCyc RXN-20557
ATP + CoA + 3-amino-2,4-dihydroxybenzoate <=> PPi + AMP + 3-amino-2,4-dihydroxybenzoyl-CoA
  unnamed reaction, rxn60000; dG'0 -2.9 +/- 0.4 kcal/mol (eQuilibrator); MetaCyc RXN-21734
ATP + dephospho-lipid IVA (Brucella) <=> ADP + H+ + lipid IVA (Brucella)
  unnamed reaction, rxn60001; dG'0 -2.6 +/- 0.4 kcal/mol (eQuilibrator); MetaCyc RXN2B4Q-53
UDP-glucose + alpha-L-Rhamnosyl-(1->3)-alpha-D-galactosyl-diphosphoundecaprenol <=> UDP + H+ + alpha-D-Glu-(1->4)-alpha-L-Rha-(1->3)-alpha-D-Gal-PP-Und
  unnamed reaction, rxn60002; dG'0 -1.4 +/- 0.6 kcal/mol (eQuilibrator); MetaCyc RXN-22150
GDP-mannose + Man-16-Man8GlcNAc2-proteins <=> GDP + H+
  unnamed reaction, rxn60003; MetaCyc RXN-22685; not balanced as written (MI:C:-80/H:-133/N:-4/O:-62/R:-2|CI:-1)
2 Geranylgeranyl diphosphate + a protein that ends with an XCXC sequence <=> 2 PPi
  unnamed reaction, rxn60004; MetaCyc RXN-19996; not balanced as written (MI:C:-52/H:-81/N:-5/O:-6/R:-4/S:-2)
2-Oxoglutarate + dTDP-4-amino-4-deoxy-3-methyl-beta-L-rhamnose <=> L-Glutamate + dTDP-4-dehydro-3-methyl-beta-L-rhamnose
  unnamed reaction, rxn60005; dG'0 -6.7 +/- 0.6 kcal/mol (eQuilibrator); MetaCyc RXN-23239
H2O + 1-octadecanoyl-2-(5Z,8Z,11Z,14Z-eicosatetraenoyl)-sn-glycero-3-phosphate => H+ + ocdca + 2-(5Z,8Z,11Z,14Z-eicosatetraenoyl)-sn-glycero-3-phosphate
  unnamed reaction, rxn60006; dG'0 -5.7 +/- 0.6 kcal/mol (eQuilibrator); MetaCyc RXN-20540
H2O + 5-Fluorouridine monophosphate => Phosphate + 5-Fluorouridine
  unnamed reaction, rxn60007; dG'0 -3.2 +/- 0.3 kcal/mol (eQuilibrator); MetaCyc RXN-21067
2 beta-D-GalNAc-(1->3)-alpha-L-Rha-(1->4)-alpha-D-GlcNAc-(1->4)-beta-D-Gal-(1->3)-GalNAc-PP-Und <=> H+ + Bactoprenyl diphosphate + Escherichia coli serotype O:107 O antigen
  unnamed reaction, rxn60008; MetaCyc RXN-22129; not balanced as written (MI:C:36/H:58/N:3/O:24/R:1)
H2O + monoisobutyl phthalate => H+ + Phthalate + Isobutyl alcohol
  unnamed reaction, rxn60009; dG'0 -6.1 +/- 0.6 kcal/mol (eQuilibrator); MetaCyc RXN-23212
H2O + an 1-acyl-2-arachidonoyl-sn-glycerol <=> 2-Arachidonoylglycerol + Fatty-Acids
  unnamed reaction, rxn60010; MetaCyc RXN-20522
Palmitoleic acid <=> palmitelaidate
  unnamed reaction, rxn60011; dG'0 0.0 +/- 0.0 kcal/mol (eQuilibrator); MetaCyc RXN-21045
H2O + Asp-Phe <=> L-Aspartate + L-Phenylalanine
  unnamed reaction, rxn60012; MetaCyc RXN-21570
ETF-Oxidized + 8-phenyloctanoyl-CoA <=> ETF-Reduced + (2E)-phenyloct-2-enoyl-CoA
  unnamed reaction, rxn60013; MetaCyc RXN1G01-39
UDP-N-acetylglucosamine + N-ACETYL-BETA-D-GLUCOSAMINYL-13-ETCETERA <=> UDP + H+ + a beta-D-GlcNAc-(1->3)-[beta-D-GlcNAc-(1->6)]-beta-D-Gal-(1->4)-beta-D-GlcNAc-R
  unnamed reaction, rxn60014; MetaCyc RXN-22624
2 NADPH + 2 H+ + Nitrofurantoin => H2O + 2 NADP + 1-[(E)-{[5-(hydroxyamino)furan-2-yl]methylidene}amino]imidazolidine-2,4-dione
  unnamed reaction, rxn60015; MetaCyc RXN-22621
Acceptor + -4-(6-hydroxy-5,5-dimethylcyclohex-1-en-1-yl)cyclohex-1-ene-1-carboxylic acid <=> Donor-H2 + zealexin A4
  unnamed reaction, rxn60016; MetaCyc RXN-19948; not balanced as written (CPDFORMERROR)
ACYL-COA + a 4-O-(2'-O-acyl-beta-D-mannopyranosyl)-erythritol <=> CoA + a mannosylerythritol lipid D
  unnamed reaction, rxn60017; MetaCyc RXN-23183
L-1-PHOSPHATIDYL-ETHANOLAMINE + a 1-arachidonoyl-2-acyl-sn-glycero-3-phosphocholine <=> H+ + 2-Acylglycero-Phosphocholines + an N-arachidonoyl-phosphatidylethanolamine
  unnamed reaction, rxn60018; MetaCyc RXN-20503
Homocysteine + METHIONINE-SYNTHASE-METHYLCOBALAMIN <=> L-Methionine + H+ + cob(I)alamin-[methionine synthase]
  unnamed reaction, rxn60019; MetaCyc RXN-21538
H+ + 16S-rRNA-uracil1498 + METHYLENE-THF-GLU-N + NADH-P-OR-NOP <=> NAD-P-OR-NOP + THF-GLU-N + tRNA-containing-5Me-uridine54
  unnamed reaction, rxn60020; MetaCyc 2.1.1.74-RXN
UDP-D-galactopyranose + alpha-Neu5Ac-(2->3)-beta-D-Glc-(1->3)-alpha-D-GlcNAc-PP-Und <=> UDP + H+ + alpha-Neu5Ac-(2->3)-[alpha-D-Gal-(1->2)]-beta-D-Glc-(1->3)-alpha-D-GlcNAc-PP-Und
  unnamed reaction, rxn60021; dG'0 -1.5 +/- 0.5 kcal/mol (eQuilibrator); MetaCyc RXN-22084
H+ + a 6-carboxy-2-demethylmenaquinol <=> CO2 + Demethylmenaquinols
  unnamed reaction, rxn60022; MetaCyc RXN-22601
pre-leporin C => H2O + leporin C
  unnamed reaction, rxn60023; MetaCyc RXN-23166
NADP + Lathosterol <=> NADPH + H+ + 5alpha-cholest-7-en-3-one
  unnamed reaction, rxn60024; dG'0 2.2 +/- 0.4 kcal/mol (eQuilibrator); MetaCyc RXN-20442
2 beta-D-Man-(1->2)-alpha-D-Man-(1->2)-alpha-D-Man-(1->2)-beta-D-Man-(1->3)-GlcNAc-PP-undecaprenol <=> H+ + Bactoprenyl diphosphate + Salmonella enterica serotype O:6,7 O antigen
  unnamed reaction, rxn60025; MetaCyc RXN-22069; not balanced as written (MI:C:32/H:52/N:1/O:25/R:1)
Phosphate + H+ + LDL-receptor-O-phospho-L-serine <=> PPi + apo-ACP
  unnamed reaction, rxn60026; MetaCyc RXN-22581; not balanced as written (MI:C:-3/H:-5/N:-1/O:-1/R:-1|CI:-1)
S-Adenosyl-L-methionine + galacamine <=> S-Adenosyl-homocysteine + H+ + 3-N-methylgalacamine
  unnamed reaction, rxn60027; MetaCyc RXN-23144
S-Adenosyl-L-methionine + (E)-5,6-dihydro-4-hydroxy-6-(styryl)pyran-2-one <=> S-Adenosyl-homocysteine + H+ + Kawain
  unnamed reaction, rxn60028; MetaCyc RXN-20966
9 S-Adenosyl-L-methionine + an OphMA peptide <=> 9 S-Adenosyl-homocysteine + 9 H+ + an N-methylated OphMA peptide
  unnamed reaction, rxn60029; MetaCyc RXN-21501
beta-D-glucosyl ditrans,octacis-undecaprenyl phosphate + Salmonella enterica serotype O:6,14 O antigen <=> H+ + di-trans,poly-cis-Undecaprenyl phosphate + Escherichia coli serotype O:44 O antigen
  glucosylation to form Escherichia coli serotype O:44 O antigen, rxn60030; MetaCyc RXN-22052; not balanced as written (MI:C:12/H:20/O:10)
Cycloserine + N(6)-(pyridoxal phosphate)-L-lysine residue <=> Protein-L-lysine + PLP-D-cycloserine aldimine
  unnamed reaction, rxn60031; MetaCyc RXN-22544
O2 + Reduced flavin + ((3R,4R)-4-(2H-1,3-benzodioxol-5-ylmethyl)-3-[(4-hydroxy-3-methoxyphenyl)methyl]oxolan-2-one <=> 2 H2O + H+ + Hinokinin + Flavin
  hinokinin synthase, rxn60032; MetaCyc RXN-16362
Hexose 1-phosphate + Nucleoside-Triphosphates <=> PPi + NDP-hexose
  unnamed reaction, rxn60033; MetaCyc 2.7.7.28-RXN
L-Serine + CDP-2,3-bis-O-sesterterpanyl-sn-glycerol <=> CMP + H+ + 2,3-bis-O-sesterterpanyl-sn-glycero-1-phosphoserine
  unnamed reaction, rxn60034; MetaCyc RXN-23128
ATP + Glycine + gamma-L-Glutamyl-D-alanine <=> ADP + Phosphate + H+ + Glycine, N-(N-L-gamma-glutamyl-L-alanyl)-
  unnamed reaction, rxn60035; dG'0 -3.8 +/- 0.6 kcal/mol (eQuilibrator); MetaCyc RXN-20407
O2 + Cholesterol + Reduced flavin <=> H2O + H+ + 25-Hydroxycholesterol + Flavin
  unnamed reaction, rxn60036; MetaCyc RXN66-661
Boldenone + Donor-H2 <=> 17beta-Hydroxy-5alpha-androst-1-en-3-one + Acceptor
  unnamed reaction, rxn60037; MetaCyc RXN-21485; not balanced as written (CPDFORMERROR)
2 alpha-D-Gal-(1->3)-(alpha-L-Fuc-(1->2))-beta-D-Gal-(1->3)-alpha-D-GalNAc-(1->3)-alpha-D-GalNAc-diphospho-ditrans,octacis-undecaprenol <=> H+ + Bactoprenyl diphosphate + Escherichia coli serotype O:86 O antigen
  unnamed reaction, rxn60038; MetaCyc RXN-22037; not balanced as written (MI:C:34/H:55/N:2/O:24/R:1)
NAD + 5-HYDROXY-L-LYSINE <=> NADH + H+ + 5-oxo-L-lysine
  unnamed reaction, rxn60039; dG'0 6.3 +/- 0.3 kcal/mol (eQuilibrator); MetaCyc RXN-22525
H+ + cannabinolate => CO2 + Cannabinol
  unnamed reaction, rxn60040; MetaCyc RXN-23071
Lipid IV(A) + 1,2-dipalmitoyl-phosphatidylserine <=> lipid IVB + 2-palmitoyl-sn-glycero-3-phosphoserine
  unnamed reaction, rxn60041; dG'0 1.0 +/- 0.1 kcal/mol (eQuilibrator); MetaCyc RXN-20919
Acceptor + (25R)-26-hydroxycholest-4-en-3-one <=> Donor-H2 + (25R)-26-oxocholest-4-en-3-one
  unnamed reaction, rxn60042; MetaCyc RXN-21458; not balanced as written (CPDFORMERROR)
2-heptyl-4(1H)-quinolone <=> 2-heptyl-4-hydroxyquinoline
  unnamed reaction, rxn60043; dG'0 0.0 +/- 0.0 kcal/mol (eQuilibrator); MetaCyc RXN-22018